MNXR130306: reaction in the MetaNetX namespace

Reaction: NADH + 1,4-naphthoquinone + H(+) = naphthalene-1,4-diol + NAD(+)
Mass and charge balanced.
EC numbers: 1.1.1.328 (nicotine blue oxidoreductase); 1.11.1.1 (NADH peroxidase)

The same reaction in each source database:
- SABIO-RK 11195: NADH + H+ + 1,4-Naphthoquinone = NAD+ + Hydronaphthoquinone
